One subsystem of Ankrah2021 - Genome scale metabolic model of Drosophila gut microbe Acetobacter tropicalis (BioModels MODEL2002040004), a genome-scale metabolic model of Acetobacter tropicalis: 19 reactions and 8 genes.

1. Sucrose hydrolyzing enzyme, EC 3.2.1.10, 3.2.1.20, 3.2.1.26, 3.2.1.48
   H2O + Sucrose → D-Fructose + D-Glucose  (cytoplasm)

2. Alpha,alpha-trehalase (periplasm), EC 3.2.1.28
   H2O + Trehalose → 2 D-Glucose  (periplasm)

3. Alpha,alpha-trehalose-phosphate synthase (UDP-forming), EC 2.4.1.15
   D-Glucose 6-phosphate + UDP glucose → H+ + alpha,alpha'-Trehalose 6-phosphate + UDP  (cytoplasm)
   Genes: AtDm6_3526

4. Trehalose-phosphatase, EC 3.1.3.12
   H2O + alpha,alpha'-Trehalose 6-phosphate → Phosphate + Trehalose  (cytoplasm)
   Genes: AtDm6_3527

5. Alpha,alpha-trehalase, EC 3.2.1.28
   H2O + Trehalose → 2 D-Glucose  (cytoplasm)
   Genes: AtDm6_3678

6. Maltooligosyltrehalose trehalohydrolase (maltosyltrehalose), EC 3.2.1.141
   H2O + Maltosyltrehalose ⇌ Maltose + Trehalose  (cytoplasm)
   Genes: AtDm6_2718

7. Amylomaltase (maltotriose), EC 2.4.1.25
   Maltose + Maltotriose → D-Glucose + Maltotetraose  (cytoplasm)
   Genes: AtDm6_2717

8. Amylomaltase (maltotetraose), EC 2.4.1.25
   Maltose + Maltotetraose → D-Glucose + Maltopentaose  (cytoplasm)
   Genes: AtDm6_2717

9. Amylomaltase (maltopentaose), EC 2.4.1.25
   Maltose + Maltopentaose → D-Glucose + Maltohexaose  (cytoplasm)
   Genes: AtDm6_2717

10. Amylomaltase (maltohexaose), EC 2.4.1.25
   Maltose + Maltohexaose → D-Glucose + Maltoheptaose  (cytoplasm)
   Genes: AtDm6_2717

11. Maltooligosyltrehalose synthase (maltoheptaose), EC 5.4.99.15
   Maltoheptaose ⇌ Maltopentaosyltrehalose  (cytoplasm)
   Genes: AtDm6_2716

12. Maltooligosyltrehalose trehalohydrolase (maltopentaosyltrehalose), EC 3.2.1.141
   H2O + Maltopentaosyltrehalose ⇌ Maltopentaose + Trehalose  (cytoplasm)
   Genes: AtDm6_2718

13. Maltooligosyltrehalose synthase (maltopentaose), EC 5.4.99.15
   Maltopentaose ⇌ Maltotriosyltrehalose  (cytoplasm)
   Genes: AtDm6_2716

14. Maltooligosyltrehalose trehalohydrolase (maltotriosyltrehalose), EC 3.2.1.141
   H2O + Maltotriosyltrehalose ⇌ Maltotriose + Trehalose  (cytoplasm)
   Genes: AtDm6_2718

15. Maltooligosyltrehalose trehalohydrolase (maltotetraosyltrehalose), EC 3.2.1.141
   H2O + Maltotetraosyltrehalose ⇌ Maltotetraose + Trehalose  (cytoplasm)
   Genes: AtDm6_2718

16. Maltooligosyltrehalose synthase (maltotetraose), EC 5.4.99.15
   Maltotetraose ⇌ Maltosyltrehalose  (cytoplasm)
   Genes: AtDm6_2716

17. Maltooligosyltrehalose synthase (maltohexaose), EC 5.4.99.15
   Maltohexaose ⇌ Maltotetraosyltrehalose  (cytoplasm)
   Genes: AtDm6_2716

18. Glycogen synthase (ADPGlc), EC 2.4.1.21
   ADPglucose → ADP + Glycogen + H+  (cytoplasm)
   Genes: AtDm6_2721

19. G1PCT, EC 2.7.7.33
   CTP + D-Glucose 1-phosphate + H+ → CDP-glucose + Diphosphate  (cytoplasm)
   Genes: AtDm6_1801

Genes: AtDm6_3526, AtDm6_3527, AtDm6_3678, AtDm6_2717, AtDm6_2718, AtDm6_2716, AtDm6_2721, AtDm6_1801

Subsystem: Starch and sucrose metabolism